Pathway figure: iNKT cell activation pathways in sepsis
Paper: CD1d- and MR1-Restricted T Cells in Sepsis. Peter A. Szabo, et al. Front Immunol. 2015;6:401. PMC4533011, F1
Candidate Homo sapiens genes, from OCR of the figure and alias matching: CD14, CD1D, SAG, APC

Caption: iNKT cell activation pathways in sepsis. Early in the course of the host response to bacterial pathogens involved in sepsis, the engulfment of these microbes by phagocytic cells generates pathogen-derived glycolipids that can be displayed by CD1d to induce iNKT cell activation. Phagocytic cells that have taken up bacteria and/or sensed PAMPs (e.g., LPS) through PRRs (e.g., TLR-4) secrete inflammatory cytokines. Some of these cytokines (e.g., TNF-α, IL-1, IL-6) are responsible for clinical manifestations of sepsis, while others (i.e., IL-12 and IL-18) can activate iNKT cells. The latter pathway often, but not always, requires CD1d-mediated presentation of endogenous glycolipids to iNKT cells. SAg-secreting bacteria, such as Staphylococcus spp. and Streptococcus spp. participating in Gram-positive bacterial sepsis, can directly activate iNKT cells. It is possible that bacterial PAMPs may be detected by iNKT cells. Finally, during or as a result of the septic insult, host cell damage leads to release and/or modification of endogenous glycolipids that can be potentially presented by CD1d to trigger iNKT cell activation in an iTCR-dependent manner. Once activated, iNKT cells produce pro-inflammatory cytokines, most notably IFN-γ that plays a pivotal role in sepsis-inflicted immunopathology. APC, antigen-presenting cell; CD, cluster of differentiation; DC, dendritic cell; IFN, interferon; IL, interleukin; iNKT, invariant natural killer T cell; iTCR, invariant T cell receptor; LPS, lipopolysaccharide; MHC, major histocompatibility complex; PAMP, pathogen-associated molecular pattern; PRR, pattern recognition receptor; TLR, Toll-like receptor.
